tRNA (cytidine(56)-2'-O)-methyltransferase (gene (GENBANK) CONSERVED HYPOTHETICAL PROTEIN, UniProt Q2NF55, HMDBP12081); also called tRNA ribose 2'-O-methyltransferase aTrm56

Organism: Methanosphaera stadtmanae DSM 3091
EC: 2.1.1.206
Specific function: Specifically catalyzes the AdoMet-dependent 2'-O-ribose methylation of cytidine at position 56 in tRNAs.
Domains: Trm56 (PF01994)

Associated metabolites:
2'-O-Methylcytidine

Gene Ontology:
Biological process: tRNA nucleoside ribose methylation
Cellular component: cytoplasm
Molecular function: tRNA methyltransferase activity

References:
PMID 16385054